Glyoxalase metabolism

Organism: Toxoplasma gondii ME49
Source: Library of Apicomplexan Metabolic Pathways (LAMP)

The pathway map below for Toxoplasma gondii is same as the MPMP metabolic pathway of glyoxalase metabolism for Plasmodium falciparum. The orthologs of all the enzymes of this pathway in P. falciparum are also present in T. gondii. In P. falciparum, D-lactate is produced in addition to L-lactate (glycolysis). The stereo-specificity of lactate dehydrogenase suggests the possibility of D-lactate being produced from methylglyoxal. In glycolysis, one of the intermediates is glycerone phosphate (dihydroxyacetone phosphate). The conversion of it to methylglyoxal, a toxic product can take place either spontaneously or by the action of enzyme methylglyoxal synthase in various organisms. In P. falciparum, there are no genes for methylglyoxal synthase identified and no enzymatic activity was experimentally detected. This suggests that this reaction takes place spontaneously. The genes for glyoxalase-I and glyoxalase-II are present in P. falciparum genome and their activities are also experimentally detected with parasite having 2-3 fold higher specific activities. The presence of different kinetic properties between enzymes from parasite material and from that of erythrocytes was also observed [1]. The genes for glyoxalase I and II were identified in T. gondii genome. It suggests the presence of this pathway and production of D-lactate from methylglyoxal in T. gondii.

Sources and fates of metabolites:
- substrate Glycerone-P, from Glycolysis
- product D-Lactate, used in Host
- substrate Propane-1,2-diol, from Host
- substrate Glutathione, from Redox metabolism
- product Glutathione, used in Redox metabolism

Enzymes:
- Aldehyde reductase; EC Number: 1.1.1.21; Gene id: TGME49_208040
- Aldehyde reductase; EC Number: 1.1.1.21; Gene id: TGME49_270100
- Hydroxyacylglutathione hydrolase (Glyoxalase II); EC Number: 3.1.2.6; Gene id: TGME49_281630; Protein localisation: Mitochondrion; Localisation data source: Previous publication
- Lactoylglutathione lyase (Glyoxalase I); EC Number: 4.4.1.5; Gene id: TGME49_248400; Protein localisation: Cytoplasm-nuclear; Localisation data source: Previous publication
